Complex: CSA-POLIIa complex
Species: Homo sapiens
Database: CORUM
Description: Ubiquitin E3 ligases covalently attach ubiquitin to a lysine residue on a target protein. Polyubiquitination marks proteins for degradation by the proteasome. This complex has been purified from UV-irradiated cells. Results suggest that the distinct UV response of the DDB2 and CSA complexes is involved in diverse mechanisms of nucleotide excision repair (NER). Since the authors did not specify COPS7, we used isoform COPS7A.
Synonyms: Ubiquitin E3 ligase
Functions: nucleus; DNA repair; ubiquitin-dependent protein catabolic process; DNA damage response; mRNA transcription; protein ubiquitination
Purification: anti tag coimmunoprecipitation; cosedimentation through density gradient
Reference: PMID 12732143

Subunits (13):
- COPS3 (COP9 signalosome subunit 3): COP9 signalosome complex subunit 3
- COPS8 (COP9 signalosome subunit 8): COP9 signalosome complex subunit 8
- CUL4A (cullin 4A): Cullin-4A
- COPS7A (COP9 signalosome subunit 7A): COP9 signalosome complex subunit 7a
- POLR2A (RNA polymerase II subunit A): DNA-directed RNA polymerase II subunit RPB1
- COPS4 (COP9 signalosome subunit 4): COP9 signalosome complex subunit 4
- COPS5 (COP9 signalosome subunit 5): COP9 signalosome complex subunit 5
- RBX1 (ring-box 1): E3 ubiquitin-protein ligase RBX1
- ERCC8 (ERCC excision repair 8, CSA ubiquitin ligase complex subunit): DNA excision repair protein ERCC-8
- COPS2 (COP9 signalosome subunit 2): COP9 signalosome complex subunit 2
- GPS1 (G protein pathway suppressor 1): COP9 signalosome complex subunit 1
- DDB1 (damage specific DNA binding protein 1): DNA damage-binding protein 1
- COPS6 (COP9 signalosome subunit 6): COP9 signalosome complex subunit 6
